Pathway figure: Organelles and phytohormones: a network of interactions in plant stress responses
Paper: Organelles and phytohormones: a network of interactions in plant stress responses. Andras Bittner, et al. J Exp Bot. 2022 Nov 19;73(21):7165-7181. PMC9675595, F4
Possible Homo sapiens genes, matched automatically to the figure's text: ABCD1

Caption: The role of organelles in jasmonate signaling. The term jasmonate comprises JA and JA-Ile as well as several precursors and catabolic derivatives some of which also possess bioactivity. Jasmonate biosynthesis is initiated in chloroplasts by oxidation of C18:3 (octadecanoid pathway) and C16:3 (hexadecanoid pathway) fatty acids derived from galactolipids, which are converted in several steps to the first committed precursor, OPDA. The MDGD/DGDG ratio, but also conjugation of OPDA to GSH or esterification to galactolipids (arabidopsides), affects OPDA homeostasis. Biosynthesis of JA continues in peroxisomes by β-oxidation of OPC-8:0 and OPC-6:0. A minor, less well described bypass pathway of JA formation involves tnOPDA and 4,5-ddh-JA. JA-Ile, the most bioactive of the jasmonates, is finally synthesized in the cytosol from JA and isoleucine, the latter being derived from methionine also made in chloroplasts. Ultimately, JA-Ile exerts its action in the nucleus by promoting the formation of SCFCOI1–JAZ co-receptor complexes and thus releasing JAZ-dependent gene suppression. 4,5ddh-JA, 4,5-didehydro-jasmonate; 10,11-EHT, 10,11(S)-epoxy-hexadecatrienoic acid; 11-HPHT, 11(S)-hydroperoxy-hexadecatrienoic acid; 12,13-EOT, 12,13(S)-epoxy-octadecatrienoic acid; 13-HPOT, 13(S)-hydroperoxylinolenic acid; α-LEA, α-linolenic acid; AOC, allene oxide cyclase; AOS, allene oxide synthase; DGDG, digalactosyl-diacylglycerol; GH3.10, glycoside hydrolase 3 gene family 10; HPL, hydroperoxide lyase; JA, jasmonic acid; JA-Glc, glycosylated jasmonate; JAR1, jasmonate-resistant 1; JASSY, chloroplast jasmonate transporter; LOX, lipoxygenases; MeJA, methyl jasmonate; MGDG, monogalactosyldiacylglycerol; OPC, 3-oxo-2-(20-[Z]-pentenyl)-cyclopentane-1-octanoic acid; OPCL1, OPC-8:0 CoA ligase 1; OPDA, oxophytodienoic acid; OPR, OPDA reductase; PXA1, peroxisomal ABC-transporter 1.
